MNXR168959: lipid A phosphoethanolamine transferase

Reaction: a 1,2-diacyl-sn-glycero-3-phosphoethanolamine + H(+) + lipid A (E. coli) = a 1,2-diacyl-sn-glycerol + lipid A hexaacyl 1-(2-aminoethyl diphosphate) (E. coli)
Mass and charge balanced.
Compounds:
- a 1,2-diacyl-sn-glycero-3-phosphoethanolamine (MNXM1108118; chebi:64612), C7H12NO8P*2, charge 0, SMILES [*]C(=O)OC[C@H](COP(=O)([O-])OCC[NH3+])OC([*])=O
- H(+) (MNXM1; mnx:PROTON), H, charge 1, SMILES [H+]
- lipid A (E. coli) (MNXM4655; chebi:134257), C94H174N2O25P2, charge -4, SMILES CCCCCCCCCCCCCC(=O)O[C@H](CCCCCCCCCCC)CC(=O)O[C@@H]1[C@@H](NC(=O)C[C@@H](CCCCCCCCCCC)OC(=O)CCCCCCCCCCC)[C@H](OC[C@H]2O[C@H](OP(=O)([O-])[O-])[C@H](NC(=O)C[C@H](O)CCCCCCCCCCC)[C@@H](OC(=O)C[C@H](O)CCCCCCCCCCC)[C@@H]2O)O[C@H](CO)[C@H]1OP(=O)([O-])[O-]
- a 1,2-diacyl-sn-glycerol (MNXM1108364; chebi:17815), C5H6O5*2, charge 0, SMILES [*]C(=O)OC[C@H](CO)OC([*])=O
- lipid A hexaacyl 1-(2-aminoethyl diphosphate) (E. coli) (MNXM728635; chebi:87095), C96H181N3O28P3, charge -3, SMILES CCCCCCCCCCCCCC(=O)O[C@H](CCCCCCCCCCC)CC(=O)O[C@@H]1[C@@H](NC(=O)C[C@@H](CCCCCCCCCCC)OC(=O)CCCCCCCCCCC)[C@H](OC[C@H]2O[C@H](OP(=O)([O-])OP(=O)([O-])OCC[NH3+])[C@H](NC(=O)C[C@H](O)CCCCCCCCCCC)[C@@H](OC(=O)C[C@H](O)CCCCCCCCCCC)[C@@H]2O)O[C@H](CO)[C@H]1OP(=O)([O-])[O-]
EC numbers: 2.7.8.43 (lipid A phosphoethanolamine transferase)

The same reaction in each source database:
- Rhea 46896: lipid A (E. coli) + a 1,2-diacyl-sn-glycero-3-phosphoethanolamine + H(+) = lipid A hexaacyl 1-(2-aminoethyl diphosphate) (E. coli) + a 1,2-diacyl-sn-glycerol
